MNXR172551: reaction in the MetaNetX namespace

Reaction: Unknown (MNXM1104963) + NADP(+) (MNXM5) + H2O (WATER) = all-trans-retinoate (MNXM1364381) + O2 (MNXM735438) + NADPH (MNXM738702)
Not balanced or not checked.
EC numbers: 1.14.13

The same reaction in each source database:
- SABIO-RK 14718: H+ + NADPH + O2 + Retinoate = Unknown + H2O + NADP+
